Benzo(a)pyrene (part 3 of 18)
Mus musculus, Comparative Toxicogenomics Database, MeSH D001564

- Abhd8, Acp7, Adamts4, Afg2b, Ak3l2-ps, Akt1s1, Alkbh7, Aloxe3, Amn, Amz1, Asb4, Atp6v0c, B4galt3, Bbc3, Bloc1s2-ps, Bloc1s4, Bmyc, Btbd17, C1ql2, C1qtnf7, Camk2n2, Capn11, Cbln1, Cbln4, Ccdc124, Ccdc184, Ccn3, Cdk2ap2, Cdk5r2, Chadl, Chchd10, Chchd2, Chchd2-ps, Clec11a, Cox14, Cox5b, Cpne1, D4Ertd617e, Dbx2, Dhrsx, Dio3, Dmac1, Dohh, Dtx1, Egr3, Egr4, Epop, F8a, Fabp7, Fam181b, Fam221b, Fam43b, Fat2, Fau, Fbrsl1, Fbxl15, Fcgbp, Fgd5, Firre, Fmc1, Fosb, Frmd7, Frs3, Fxyd6, Fzd8, Fzd9, Gaa, Gap43, Gna15, Gpr101, Gpr150, Gpr25, Gpx3, Grcc10, H2aj, Hap1, Hba-a2, Hbb-bs, Hes5, Hnrnpa0, Hrh3, Hspa1a, Id1, Ier5l, Igsf21, Il17d, Inafm2, Ints11, Irf2bpl, Jph3, Jun, Jund, Kcnj16, Kcns1, Klf4, Klhl1, Krt77, Lamc2, Ldb2, Lhx2, Lipg, Lrfn1, Lrfn3, Lrrc24, Ly6h, Lzts2, Mafb, Map1s, Megf11, Mex3d, Mif, Moap1, Mpst, Mrpl34, Mrpl36, Mrpl52, Mrpl57, Mrps12, Mrps34, Kdg4-ps1, Mypop, Nat14, Ndufaf8, Ndufc1, Ndufc2, Ndufs7, Nfkbib, Nfkbil1, Nherf1, Nkain3, Nkx2-2, Nkx6-2, Nog, Nrgn, Olig1, Paqr6, Pcdh8, Pcdhga9, Pcsk1n, Pgp, Pkn3, Plppr2, Ppp1r35, Prr7, Prrt2, Ptma, Resp18, Rmrp, Rnu12, Rnu1b6 (PMID 27195522)
- Rnu2-10, Romo1, Rpph1, Rps10-ps1, Rps6, Rs5-8s1, Rsph3b, Rspo2, Rsrp1, Rtl1, Rxrg, S100a9, Sac3d1, Scarf2, Scrt1, Sdsl, Selenoh, Serpina1c, Serpina1e, Slc25a31, Slc7a3, Smdt1, Snhg11, Sox18, Sox21, Spem2, Srrm1, Sst, Sstr1, Sstr3, St14, Stmn3, Syt10, Tacr3, Tbcc, Tigar, Timm23, Tlnrd1, Tmem160, Tmem91, Tomm22, Tpgs1, Trmt112-ps2, Ttc9b, Tysnd1, Ubald1, Ubald2, Uqcrq, Vgf, Vkorc1, Vps25, Wdr89, Wnt7a, Ydjc, Yjefn3, Zcchc12, Zfp219, Zfp36l1, Zfp36l2, Zfp579, Zfp612, Zfp692, Zfp787, Zfp865, Znhit2 (PMID 27195522)
- Aarsd1, Actb, Actn1, Aldh3b1, Amotl2, Anapc5, Arl6ip6, Ass1, Atrx, Birc5, Bmpr1b, Capn15, Casp3, Catsperg2, Cavin1, Ccn2, Ccn5, Cdca8, Cdh13, Ceacam2, Cflar, Chm, Chn2, Col1a1, Col4a5, Col5a2, Col6a1, Col8a1, Commd8, Cox6c, Cpox, Crim1, Csf1r, Csf2ra, Ctbp2, Cts6, Cyp1a2, D1Pas1, Ddr2, Diaph3, Dmrt1, Dnase2a, Dusp3, Dvl2, Dynlt2a1, Ei24, Eomes, Evc, Evi5, Fars2, Fbln2, Fbn1, Fbxl20, Fbxl3, Fbxo22, Fbxo3, Fdx1, Fgf7, Fkbp3, Flii, Frrs1, Fzd2, Gmfb, Gng10, Gng12, Gpr3, Grk6, Grn, Gsk3b, H2bc18, Hs6st2, Hsp90aa1, Hspg2, Ift27, Igf1, Igf1r, Igfbp2, Igfbp7, Itgb1, Kcnn1, Kpna3, L1Md-Tf17, L1Md-Tf18, L1Md-Tf26, L1Md-Tf30, L1Md-Tf5, Lactb2, Lig1, Lman1, Ltf, Maged2, Man1a, Man2a1, Mixl1, Mpdz, Mre11a, Myo5b, Nasp, Neurog2, Nt5dc2, Nupr1, Ogn, Or51b6, Or5p57, Osr1, Pafah1b1, Pde7b, Cpq, Pibf1, Pik3c2a, Pikfyve, Pip4k2c, Plscr2, Pou2f3, Ppfia3, Ppp1r3c, Prorsd1, Prpf40a, Ptgfrn, Pth, Ptprd, Rab17, Rab27a, Rab27b, Rabgap1l, Racgap1, Rbp1, Rev3l, Rfc5, Rnd3, Rnf2, Rrm1, S100a10, S100a4, Sec23a, Serf1, Serpinb1a, Sim1, Slc39a11, Slc39a13, Slc43a1, Smc1a, Snapc3, Snd1, Snrpd2, Snrpe, Sod3, Sorcs1, Sox4, Sox9 (PMID 15034205)
- Speg, Srp9, Stk39, Stx4a, Sumo1, Suz12, Tdrd1, Terf2ip, Tgfb2, Thbs1, Thrb, Timm8a1, Timp3, Tk1, Tlm, Tnc, Tnfaip1, Tpt1, Tpx2, Trem2, Tuba1a, Tuba1c, Tubb5, Tug1, Ube2c, Ucn, Vldlr, Zc3h15, Zfp90, Zfx (PMID 15034205)
- Abhd2, Adamtsl4, Aggf1, Aldh16a1, Arfgap3, B4galt6, Bcl10, Bco1, C1qtnf12, Ces1c, Coro1a, Ctdnep1, Cyb5r2, Cyp3a16, Cyp4f18, Defa20, Dgcr6, Dlk1, Drc3, Edc3, Edf1, Egln2, Espn, Farp2, Fuz, Fxyd5, Gfap, Gkn1, Gstm2, Gstt2, Gtf3c1, Gt(ROSA)26Sor, H2az2, H2bc21, H2bc3, H2-DMb1, H2-DMb2, H3c2, H3c4, H4c12, H4c17, H4c2, H4c3, H4c4, H4c6, H4c8, H4c9, Hax1, Hps6, Ildr1, Kcnj3, Lage3, Lonp2, Lsm4, Mgst2, Mon1a, Mxd1, Nfasc, Nqo2, Nr1d2, Nr2f6, Nudt14, Oas1e, Oaz1, Or5w22, Osbpl1a, Per2, Pink1, Polr1d, Preb, Reg3g, Retnlb, Rps15, Safb, Sdad1, Sertad2, Sgk3, Sh3bp5l, Slc13a2, Slc30a5, Srprb, Susd2, Tmem158, Tmsb10, Tnfrsf13b, Tns4, Txnl4a, Washc1, Zfyve19 (PMID 20127859)
- Acaca, Acbd6, Adm2, Agpat3, Aig1, Ak1, Amdhd1, Angptl6, Areg, Aven, Borcs5, Bysl, Bzw2, Camkk2, Cdv3, Chchd3, Cib1, Cln8, Cry1, Ctnnbl1, Dennd1a, Dph5, Dtd1, Ears2, Eif2b3, Eif3c, Eipr1, Eno3, Exosc8, Fer, Gars1, Gfpt1, Gimap6, Golim4, Gpat3, Gtpbp2, Hcfc1r1, Homer2, Hsd17b10, Ica1, Ifrd2, Il23a, Kcnv2, Lrrc57, Lyrm4, Mad2l2, Meis2, Mettl15, Mfsd2a, Mknk1, Mllt3, Mrps28, Nfkbia, Ntmt1, Obox2, Osbpl2, Paqr3, Patj, Pck1, Pcsk6, Pdpn, Pdss2, Polr1g, Ppan, Ppm1h, Rap1gds1, Rdh5, Rnf185, Rsu1, Saa4, Scn1b, Sdf2, Serpina7, Sft2d3, Shc4, Sil1, Smg6, Soat2, Syne2, Tango6, Tbcd, Tfdp2, Tmem63a, Tmod1, Tpd52l1, Vps8, Wdr25, Zfr, Zranb3 (PMID 21715664)
- Abca9, Abi3bp, Actg2, Adamts1, Adamts12, Akap9, Ank3, Ankrd37, Apod, Aspn, Bcl2l11, Boc, Capn6, Ccl5, Col11a1, Col27a1, Col3a1, Col6a3, Csmd3, Csprs, Cxcl11, Cxcl15, Dact1, Deptor, Dleu2, Dnmt3a, Fbln5, Fmod, Galnt18, Gpc6, Gse1, Gulp1, H2-DMa, H3f3b, Hacd2, Ifi44, Ifit3, Igtp, Itgbl1, Itsn1, Lum, Map2, Matn2, Mmp13, Mmp9, Mx1, Mx2, Myl9, Ncam1, Negr1, Nmnat2, Npas3, Npnt, Nrep, Osr2, P2rx7, Pcdh18, Pdgfa, Postn, Ptn, Rbms3, Rbmx, Sema3a, Slc9a9, Slfn8, Sorcs2, Sp100, Sparcl1, Tcf3, Tecrl, Tenm4, Tnfaip6, Trim63, Trpm5, Usp17la, Usp18, Zc3h8, Zfp703, Zfp971 (PMID 20713471)
- Aadacl3, Adipor2, Araf, Arsa, Cacna2d1, Cav3, Cbr2, Ces1d, Ces1f, Clec2g, Clec2i, Clstn3, Dab1, Ddhd2, Decr1, Dlk2, Eci1, Ephb1, Gbe1, Gpat4, Gucd1, Hoxb5os, Hp, Hsd11b1, Hsd17b14, Hspb6, Irx1, Jam3, Kcna1, Klra16, Mapt, Mgll, Mpc1, Msrb1, Myl6, Naaladl2, Nrsn1, Otop1, Pcdh19, Pcp4, Pdk4, Pianp, Plpp1, Pnpla2, Pramel13, Saa1, Saa2, Scg2, Sema3e, Six5, Slc47a2, Smtn, Stmn2, Suclg1, Svip, Synm, Tac1, Trim2, Tspan13, Ugt2b34, Vip, Vwa8, Xlr3b (PMID 23735875)
- Apol7a, B4galt1, Blm, Brca1, Btnl10, Bub1, Ccna2, Ccnb1, Ccnb2, Ccne2, Cdca3, Cdr2, Cenpk, Cldn13, Cmpk2, Ctse, Cyth4, Dut, Epor, Ezh2, Gfi1b, Gmnn, Gypa, Hmgb2, Icam4, Incenp, Insm1, Isg20, Kif20a, Klf1, Lyz2, Metap2, Mki67, Mybl2, Myh10, Ncapg, Nek2, Nudt4, Orc6, Pbk, Pola1, Pole2, Prim2, Rrm2, Septin8, Sh3yl1, Slbp, Snca, Tacc3, Trim10, Usp15 (PMID 17942131)
- Adam18, Adamts2, Alyref, Asf1a, Bag4, Brca2, Brms1, Calr, Catsper4, Cdc25c, Cdk5rap3, Cep131, Dnajc2, H1f9, Klrb1c, Kmt5c, Lrpprc, Magoh, Mrpl1, Mrpl10, Mrpl14, Mrpl53, Mtus1, Opa1, Pabpc1, Pdcd5, Pim1, Ppp3ca, Rad52, Ranbp1, Rpl18, Rpl28, Rpl36, Rplp1, Rps16, Rps19, Rps5, Rsl1d1, Sf3a3, Srp72, Tipin, Trrap, Tssk2, Tubb6, Xpc, Xrcc2, Noazfp (PMID 20504355)
- Bmp4, Capn8, Ccl7, Cela1, Cela2a, Cerkl, Crybb3, Cxcl9, Cyp2c69, Cyp4a10, Derl3, Dnai1, Efr3b, Fbxl22, Foxq1, Gbp10, Gpc3, H3c15, Hbb-bt, Lama3, Lrp2, Mfap4, Mup21, Mup3, Mup9, Nbl1, Nrtn, Prtn3, Serpina9, Slc17a8, Slc30a3, Sulf1, Tcf24, Tenm2, Tff3, Tle6, Ugt2b38, Vnn1 (PMID 32417428)
- Acss1, Acta2, Cd248, Cdca7, Chil3, Cidec, Cnn1, Cpne5, Cpt1b, Dcn, Fam110d, Flnc, Fndc1, Galnt15, Igfbp5, Igfbp6, Il1rl1, Jchain, Malat1, Mycl, Myom2, Pdgfra, Pdk1, Pdlim4, Pi16, Ppp1r27, Prrx1, Ptms, Rasa4, Rhou, Rps21, S100a8, Septin5, Twist1, Wnt10a (PMID 22610609)
- Adam12, Adamts16, Ahr, Cdk14, Celf2, Dhrs3, Dnmt3l, Fst, Fzd1, Has2, Hdac2, Il1rap, Inhba, Insr, Klf2, Mpo, Napb, Nbea, Nr4a1, Pdss1, Plcb1, Prkd1, Prkg1, Ptprg, Sema5a, Serpine1, Sfrp4, Sgcd, Snai2, St8sia5, Tacr1, Vegfd (PMID 15894712)
- Adam8, Aldh1a3, Arid5a, Casp4, Ccl17, Ces4a, Chi3l1, Clec4d, Crabp2, Ctsl, Cxcl14, Cyp2j8, Gzmc, Il11ra1, Il18r1, Lap3, Ostc, Plet1, Prss12, Saa3, Scube2, Selenos, Slc26a4, Tac4, Tbrg1, Tcaf2 (PMID 25908611)
- Anp32a, B3galnt1, Clic5, Elavl2, Fibin, Hmcn2, Hnrnpc, Kalrn, Myod1, Ott, Slc27a1, Trp63, Zfp367 (PMID 21964900)
- Lhx1, Pax2, Rara, Sdc1, Sfrp1 (PMID 21803694)
- Mir1896, Mir1906-1, Mir346, Mir483, Mir99a (PMID 22548065)
- Hoxa10, Prl, Prl8a2, Sqstm1 (PMID 39454710)
- Cd274, Cxcl10, Irf1 (PMID 39111554)
- Foxo3, Sirt1, Tert (PMID 37579952)
- H2az1, Polb, Usp16 (PMID 22641617)
- Myf5, Myh7, Myog (PMID 35427736)
- Oxsm, Prss45, Rcn3 (PMID 38641015)
- Cdk2, Mir105 (PMID 35038060)
- Eif3a, Relb (PMID 17275222)
- Ercc1, Xpa (PMID 30020114)
- Htr1a, Oprm1 (PMID 19428949)
- Mir1306, Mir26b (PMID 37364758)
- Bcl2l15 (PMID 23274566)
- Bdnf (PMID 34979192)
- Col2a1 (PMID 21567390)
- Cyp1b1 (PMID 26496743)
- Il12a (PMID 34437932)
- Met (PMID 20889680)
- Npc1 (PMID 19131362)
- Nr2e3 (PMID 26149760)
- Smoc2 (PMID 19146932)
- Sod1 (PMID 23892563)
- Trp53 (PMID 20869020)

Benzo(a)pyrene results in increased methylation of intron:
- Aatk, Abat, Abca8b, Abcb8, Abcc2, Abcc8, Abcc9, Abcd2, Abcg2, Abhd10, Abi3bp, Abr, Abt1, Acbd3, Adam19, Adam32, Adamts20, Adck1, Aff1, Aff3, Agap1, Ahr, Aip, Aipl1, Ak5, Akap12, Akap7, Aldh1l1, Alk, Amph, Angpt4, Ank3, Ankrd26, Ankrd28, Ankrd29, Anks1b, Ano10, Ano6, Antxr1, Aox1, Apbb2, Arhgap10, Arhgef37, Arhgef38, Arvcf, Asb17, Ascc1, Ascc2, Astn1, Atg7, Atm, Atp10d, Atp9b, Atpaf2, B4galnt3, Bach2os, Barx2, Baz1a, Blnk, Bmp5, Bnc2, C1qtnf3, C2cd5, Cabin1, Cacna1c, Cacna2d1, Cacng8, Calcr, Capn1, Ca8, Casd1, Cblb, Ccdc141, Ccdc169, Ccdc171, Ccdc68, Ccndbp1, Ccr6, Cdc42bpb, Cdh5, Cdhr2, Cdin1, Cdk5rap2, Cdk8, Cdkal1, Cenpo, Cep112, Cep164, Cep44, Cers5, Cert1, Chchd3, Chd2, Chmp5, Chst8, Clasp1, Clcn4, Clcn5, Cldn18, Clec2l, Clstn2, Clstn3, Cntln, Cntn1, Cntn3, Cog3, Col18a1, Col25a1, Corin, Cpped1, Cpsf2, Cramp1, Crhr2, Ctnnd1, Ctsk, Cttnbp2nl, Ctu1, Cubn, Cyp26b1, Cyp2j9, Cyp46a1, Dab1, Dcp2, Dda1, Dennd2d, Denr, Deptor, Dgkq, Diaph1, Diaph2, Dip2a, Dixdc1, Dlgap2, Dmap1, Dna2, Dnah1, Dnah11, Dnah6, Dnajc6, Dock1, Dock10, Dock2, Dock5, Dock6, Dock8, Dscam, Dst, Dtx1, Dym, Eci3 (PMID 27901495)
- Edar, Efhc1, Eif2ak3, Eif2ak4, Eif2b5, Eif3l, Eif4g3, Elf2, Epas1, Epb41l3, Epc1, Epg5, Ephb1, Eps8, Ercc8, Erg, Esrrg, Exoc2, Exosc2, Fa2h, Fam13c, Fam149a, Sack1a, Fasn, Fbln1, Fbrsl1, Fbxl17, Fbxl21, Fbxo3, Fgf1, Fgf12, Fhod3, Fkbp5, Fli1, Flnb, Fmn1, Foxred2, Frem1, Frmd4a, Frmd4b, Fry, Fto, Fxyd6, Fyb2, Fyn, Fzd6, Gaa, Galnt16, Garem1, Garin5b, Gdpd1, Gli3, Glis1, Gna14, Gnaz, Golga7b, Golim4, Gpr180, Grb14, Grhl3, Grid2, Grik1, Grip2, Gsg1l, Gstm7, Gtf3c5, Gucy2d, H60b, Hdac9, Herc1, Herc4, Hmcn1, Hnf1b, Hoga1, Hrh1, Hsd17b14, Hspb6, Hunk, Hycc2, Hydin, Iffo2, Ifih1, Ift140, Ift27, Ikbkb, Ikzf3, Il31ra, Ildr1, Insyn2a, Invs, Drc11, Isoc1, Itfg1, Itga9, Itpkb, Itpr2, Jup, Kansl2, Kat6b, Kcnk2, Kcnn2, Kcnt1, Kctd3, Kif21b, Klhdc3, Klhl2, Kmt2b, Krt10, L3mbtl3, Lama5, Lamc2, Larp6, Lclat1, Ldb2, Ldlrad3, Ldlrad4, Lgr6, Lmna, Lpar3, Lpp, Lrch1, Lrmda, Lrp1b, Lrp6, Lrrc52, Lrrc56, Lrrc71, Macrod2, Mad1l1, Magi1, Map3k13, Map3k20, Map3k5, Map4, Mapkap1, Mcmbp, Mcrip2, Mcu, Megf6, Mettl16, Mfsd8, Mier1, Riox2, Mipep, Mir1191, Mir466o, Mir669a-1, Mir669a-10, Mir669a-11, Mir669a-12 (PMID 27901495)
- Mir669a-4, Mir669a-5, Mir669a-6, Mir669a-7, Mir669a-8, Mir669a-9, Mir669p-1, Mir669p-2, Mmp9, Mpped1, Mpzl2, Mrps6, Msantd1, Msrb2, Mtap, Mtmr10, Mtres1, Mtrf1l, Mtus1, Musk, Myd88, Myo18b, Myo5b, Myof, Myot, N4bp2, N4bp2l1, Nalf1, Ncbp3, Ndufa8, Ndufs2, Neb, Necab2, Negr1, Nek7, Nell1, Nfx1, Nhs, Nipal1, Nipbl, Nln, Nme7, Nmu, Noct, Nphp1, Nrg3, Nsmaf, Ntn4, Ntng1, Nubp1, Nubpl, Nudcd3, Nudt5, Nxph1, Orc1, Osbpl9, Otub2, Palld, Pals2, Pam, Pcdh15, Pcdhga1, Pcdhga2, Pcdhga3, Pcdhgb1, Pcnt, Pcsk2, Pde10a, Pde3a, Pde8b, Pdk3, Pdzrn4, Pecam1, Peli2, Pepd, Phax, Phc3, Phf20, Pik3cb, Pik3r3, Pip5k1b, Plb1, Plekha7, Plekhb1, Plekhh2, Plod3, Pms1, Pnlip, Podxl2, Polr3c, Ppa1, Ppat, Ppfibp2, Ppm1e, Ppm1l, Ppp1r12c, Ppp1r16b, Ppp1r7, Ppp3ca, Prdm10, Prdm5, Prdx6, Prkag2, Prkd3, Prrc2b, Prrx1, Psd4, Psmc3, Ptk2b, Ptpn23, Pxdn, Pygb, Pygo1, Qki, Qsox1, Rab21, Rab3c, Rab3gap2, Rab40c, Rad54l2, Raet1a, Raet1b, Raet1c, Rai1, Rai14, Ralgapa2, Ranbp3, Rap1gds1, Rasd2, Rasgrf1, Rbck1, Rbm27, Rcan1, Rcn1, Rcan2, Reg4, Reln, Rev3l, Rfc1, Rhobtb2, Rhog, Rin2, Rin3, Ripk4, Rmc1, Rnaseh1, Rnf40, Rpgrip1l, Rsf1, Rsph1, Ruvbl2 (PMID 27901495)
- Safb2, Sash1, Scamp1, Scamp4, Scamp5, Scml4, Scn1a, Sdhb, Sec14l5, Sec16b, Sel1l, Sergef, Sesn2, Setd7, Sfmbt1, Sfrp1, Sgce, Skap1, Slbp, Slc12a8, Slc17a8, Slc25a13, Slc25a40, Slc2a13, Slc5a10, Slc5a12, Slc8b1, Slc9a6, Slfn14, Slfn5os, Slit2, Slx4, Smarca1, Smpdl3b, Snd1, Snx14, Snx4, Spata16, Spata31d1d, Spef2, Spink13, Spopl, Srebf2, Srek1ip1, Ss18l1, Ssbp2, Sspo, St13, Stk24, Stk32c, Stpg1, Stradb, Stx6, Stxbp3, Susd5, Sv2c, Synj1, Synpo2, Tacc1, Tafa5, Tanc1, Tbc1d23, Tbpl1, Tcf4, Tfpi, Timp3, Tle1, Tmem117, Tmem192, Tmem45b, Tmem53, Tmtc3, Tnfrsf9, Tpmt, Tra2a, Trappc10, Trappc9, Trerf1, Trf, Trim52, Trim65, Trio, Trpc4ap, Trpv3, Ttc22, Ttc39c, Ttll11, Ttll5, Ttn, Tubb1, Tubg2, Tvp23b, Txnrd1, Ubac2, Ubr1, Unc5a, Upk1b, Usp12, Usp24, Utp6, Uxs1, Vit, Vps35, Vps35l, Vti1a, Wasf1, Wdfy3, Wdr5, Wdr64, Wnt3, Wrn, Wwox, Xkr6, Atp23, Ylpm1, Zbtb14, Zbtb7c, Zc3hc1, Tut7, Zdhhc2, Zdhhc23, Zfand3, Zfp1, Zfp316, Zfp366, Zfp790, Zfp850, Zmynd11, Zscan20, Zswim5 (PMID 27901495)

Benzo(a)pyrene results in decreased methylation of intron:
- Aak1, Abca3, Abca5, Abhd2, Abtb3, Acbd5, Aco1, Acot1, Acoxl, Acsbg1, Actn4, Acvr1, Adamts17, Adcy3, Adcy6, Adcy7, Adgrb3, Afg1l, Agbl2, Agbl3, Agtpbp1, Aim2, Ak7, Akap6, Alpk2, Alpk3, Ampd1, Angptl7, Ank, Ano7, Anxa6, Ap3s1, Arap2, Arfgef2, Arhgap15, Arhgap21, Arhgap23, Arhgap25, Arhgef25, Arid1b, Arid2, Arid3a, Arid4a, Asic2, Asic4, Aspdh, Atg2b, Atp6v0a4, Atp7b, Atp9a, Atxn1, Axin1, B3gat1, Qtgal, B4galnt2, Bcl2l11, Bcr, Bicdl1, Bloc1s2, Bnip1, Brip1, Bsg, Btaf1, Cabcoco1, Cacna1i, Cacna2d3, Cacnb4, Cad, Cadps2, Camk1d, Cant1, Capn2, Capn5, Capn8, Cars2, Casz1, Ccbe1, Itprid1, Ccdc148, Ccdc178, Ccdc33, Ccdc6, Ccnd3, Cd44, Cd63, Cdc42se2, Cdh12, Cdh22, Cdh4, Cdh6, Cdh8, Cdh9, Cdk18, Celf2, Cep131, Cep135, Cep95, Cers6, Cfap20dc, Cfap299, Cfap45, Cfap91, Cherp, Clasp2, Clp1, Cmip, Cnnm3, Cnst, Cntnap5c, Col26a1, Col6a3, Coq5, Cpa6, Cped1, Cplane1, Cry1, Ctnna3, Ctnnd2, Ctsh, Cux1, Cux2, Cyp39a1, Cytip, D6Ertd474e, Dbt, Dcdc2a, Dctn1, Depdc1b, Dgkh, Dhrs7, Dhx34, Utp25, Disc1, Dld, Dlg2, Dlg3, Dlg5, Dlgap1, Dlst, Dmrt1, Dnah8, Dnajc21, Dnm2, Dnmt3b, Dock9, Dpp4, Dpy19l1, Dscaml1, Dtx4, Dut (PMID 27901495)
- Dync1i1, Dync2h1, Dysf, Ebf1, Ece1, Eda, Efcab6, Efl1, Ehbp1, Eif4e, Elavl2, Elmo1, Eml1, Adgre4, Enah, Enox1, Eogt, Ep400, Epb41l4a, Epb42, Epx, Etnppl, Evi5, Exo1, Exoc6, Exog, Ext1, F13a1, Faim, Fam184a, Fam234b, Fam3c, Cyria, Ripor3, Fam98b, Fanci, Fat4, Fbxo10, Fbxo21, Fer1l4, Fhl1, Fhod1, Flt3, Fmnl2, Fmr1, Fndc3b, Foxp1, Fsd1l, Galc, Galp, Garem2, Gbp11, Gde1, Gipr, Glb1, Glrx3, Gls, Gna11, Gnptab, Gorasp2, Gpc6, Gpld1, Grb10, Grb7, Greb1l, Gria3, Grid1, Grin2b, Grm5, Gsk3b, Gtf2i, Gtf2ird1, Hcn1, Hdac8, Hif1an, Hip1r, Hs2st1, Hs6st3, Igf1r, Igf2bp1, Igf2r, Ikbke, Il18bp, Immp2l, Iqce, Iqschfp, Iqsec3, Itga1, Itpk1, Itpr1, Jade1, Jam3, Jazf1, Kat8, Kcnab1, Kcnab2, Kcng2, Kcnh5, Kcnj4, Kcnma1, Kcnn1, Kcnq1, Kctd2, Khdrbs3, Kif1a, Kif2c, Kin, Klc1, Klhl12, Lamb1, Lef1, Leprot, Lgr5, Lmcd1, Loxhd1, Adgrl3, Lpin3, Lrp5, Lrpprc, Lrrc49, Lrrk2, Lrrn4, Lrrtm4, Ly75, Macf1, Mael, Maml3, Man1a, Map2k5, Map2k6, Map3k1, Map3k7cl, Mapk10, Marchf4, Mcm2, Mcph1, Med13l, Meg3, Megf8, Mei1, Met, Metap1d, Mettl8, Mir1195, Mir466d, Mir466f-2, Mir467e, Mir680-3, Mon1a, Mov10 (PMID 27901495)
- Mroh4, Mroh5, Mrps21, Msi1, Mtor, Mvp, Mycn, Myh10, Myo9b, Myrip, Naip5, Nckap5l, Ncoa1, Net1, Ngdn, Nhsl2, Nipsnap2, Nnt, Nos1, Nos1ap, Notch2, Npas3, Npdc1, Npr3, Nr5a1, Nrg1, Nrm, Nrxn2, Nt5dc1, Nt5m, Ntm, Ntn1, Nup42, Nxpe3, Nyap2, Obscn, Odad3, Ogfod3, Os9, Otud4, P3h2, Pacrgl, Pappa, Parp1, Pcca, Pcdha1, Pcdha10, Pcdha2, Pcdha3, Pcdha4, Pcdha5, Pcdha6, Pcdha7, Pcdha8, Pcdha9, Pde7b, Pdia5, Pemt, Per3, Phf19, Phlpp1, Pi4k2b, Piezo2, Pik3cd, Pitpnc1, Plcd4, Plekhd1, Plg, Plxna4, Plxnb2, Pnma2, Pola1, Pomk, Pou2f1, Pou6f2, Ppil4, Ppp1r13b, Ppp1r9a, Ppp2r2b, Ppp2r2c, Ppp2r5a, Ppp2r5b, Prex1, Prickle2, Prkca, Prkce, Prkg2, Prune2, Psen1, Psmd12, Ptgfrn, Ptn, Ptpn3, Ptprk, Ptprs, Pwwp3a, Qdpr, Rad51b, Rbms1, Rcl1, Rcor1, Rftn1, Rftn2, Rgs8, Rhobtb1, Rhot1, Riok2, Riok3, Rnf220, Rnft2, Rock1, Rps6ka1, Rps6ka4, Rspo3, Rtca, Rtn1, Rttn, Rusc2, Sall4, Samd3, Sbf2, Schip1, Scnn1g, Sdk1, Sec14l1, Sel1l3, Sema6d, Septin9, Serbp1, Sesn3, Sgk1, Sgms2, Sgta, Sh2d3c, Shroom2, Slc12a1, Slc15a5, Slc24a2, Slc25a12, Slc25a19, Slc25a33, Slc28a3, Slc29a1, Slc35f5, Slc4a1ap, Slc6a12, Slc7a9, Slc8a1, Slu7, Smad9 (PMID 27901495)
- Snap91, Mtcl1, Sorcs1, Sos2, Spag16, Spock1, Spred1, Spsb1, Srgap1, St14, St6galnac3, Stk32b, Ston2, Stpg4, Stxbp4, Stxbp5, Sucla2, Svop, Swap70, Syne2, Synpr, Syt2, Tacc2, Tafa4, Tbc1d5, Tbcd, Tdrd1, Tdrd3, Tec, Tenm3, Tenm4, Tep1, Tex11, Tfe3, Tgfb2, Tgm6, Tjp2, Tjp3, Tll2, Tmeff1, Tmem132c, Tmem143, Tmem144, Tmem163, Tmem164, Gprasp3, Tmem267, Tmtc2, Tnfsf13b, Tnfsf15, Tnn, Tpst2, Trappc12, Trappc3, Trim2, Trim80, Trpm3, Ttc12, Ttc21a, Ttc33, Ttc38, Ttc39b, Ttk, Txlnb, Txndc16, Txnrd3, U2surp, Ulk4, Unc13a, Unc79, Unkl, Urgcp, Uso1, Usp54, Usp6nl, Usp7, Ust, Vangl2, Vat1l, Vkorc1l1, Vopp1, Vwa8, Wdfy4, Wfs1, Wnk2, Wnt16, Wrap73, Wwp1, Xrn1, Zbtb34, Zbtb40, Zbtb47, Zbtb49, Zcchc17, Zdhhc16, Zfp385b, Zfp467, Zfp536, Zfp653, Zmat4, Zranb3 (PMID 27901495)

Benzo(a)pyrene results in increased methylation of exon:
- Abca8b, Abcb8, Abcc2, Abcd2, Abt1, Acbd3, Adam19, Adat3, Adck1, Adcy9, Adgrg6, Adpgk, Aff1, Ahr, Aip, Aipl1, Ak5, Akap7, Aldh1l1, Alpk1, Angpt4, Ankrd26, Ankrd29, Aox1, Arhgef37, Arvcf, Asb17, Ascc2, Atg7, Atm, Atp8a1, Atp8a2, Atpaf2, B3gnt7, Bach2, Bach2os, Baz1a, Blnk, C1qtnf3, C1rl, Cacnb1, Cacng8, Calcr, Capn1, Casd1, Ccdc141, Ccndbp1, Cdhr2, Cdkl5, Cenpo, Cers5, Cfap52, Chmp5, Cimap1c, Clasp1, Clcn4, Clcn5, Clstn3, Cntln, Cntn1, Cntn3, Cog3, Col25a1, Col8a2, Corin, Cpped1, Cpsf2, Cramp1, Crybg3, Ctnnd1, Ctsk, Cubn, Cyfip1, Cyp26b1, Cyp2j9, Cyp46a1, Denr, Deptor, Dgki, Dgkq, Diaph1, Dip2a, Dna2, Dnah1, Dnah11, Dnah6, Dock6, Dtwd2, Dtx3l, Eci3, Edar, Efhc1, Egr2, Eif2ak3, Eif2ak4, Eif2b5, Eif4g3, Emc1, Epb41l3, Epc1, Epg5, Ephb1, Esrrg, Exosc2, Fam110a, Sack1g, Fancm, Fasn, Fbln1, Fbxl21, Fbxo3, Fkbp5, Flnb, Fmo3, Focad, Frem1, Fry, Fyb2, Fyco1, Fyn, Fzd6, Gaa, Galnt16, Garem1, Garin5b, Garnl3, Gcnt1, Gli3, Golga7b, Golgb1, Gpr180, Gpr183, Grb14, Grhl3, Grip2, Gstm7, Gtf3c5, Gucy2d, H60b, Herc1, Hsd17b14, Hspb6, Iffo2, Ifng, Ikzf3, Invs, Isoc1, Itpkb, Itpr2, Jup (PMID 27901495)
- Kansl2, Kcna7, Kcnt1, Kctd3, Kif21b, Klhdc3, Klhl2, Kmt2a, Kmt2b, Krt10, Lama5, Lamc2, Larp6, Lect2, Lmna, Lrch1, Lrfn2, Lrig2, Lrp6, Lrrc52, Lrrc56, Lrrc71, Ltn1, Mad1l1, Map3k13, Mcm3ap, Mcrip2, Meox2, Mettl16, Midn, Mier1, Riox2, Mir702, Mmp9, Mrps6, Msantd1, Mtmr10, Mtmr6, Mtres1, Mtrf1l, Musk, Myd88, Myof, Myot, N4bp2, N4bp2l1, Nalf1, Nav3, Ndufs2, Neb, Necab2, Nipbl, Noct, Ntng1, Ntrk2, Nubp1, Nudt5, Orc1, Osbpl9, Otub2, Pcdhga3, Pcdhga4, Pde10a, Pdk3, Pecam1, Pepd, Phax, Pias2, Pik3cb, Plb1, Plcl1, Plekhb1, Plekhh2, Plod3, Plxna4, Pnlip, Podxl2, Polq, Polr3c, Ppat, Ppp1r12c, Ppp1r7, Prdm10, Prdx6, Prkd3, Prrc2b, Prrx1, Psmc3, Ptk2b, Ptpn23, Ptprz1, Pygo1, Qsox1, Rab11fip2, Rab40c, Rabl3, Rai14, Ranbp3, Rasd2, Rbck1, Rcn1, Reln, Rev3l, Rfc1, Rhobtb2, Rhog, Ric8b, Ripk4, Rmc1, Rnaseh1, Rnf40, Rsf1, Rsph1, Rtl3, Runx2, Ruvbl2, Scamp1, Scamp5, Sdhb, Sec14l5, Sec16b, Sel1l, Sertad3, Setd7, Slbp, Slc12a8, Slc17a8, Slc8b1, Slfn14, Slx4, Smpdl3b, Snx14, Sorbs1, Spata31d1d, Spopl, Srek1ip1, Sspo, Sstr5, St13, Stk24, Stk32c, Stradb, Stx6, Stxbp3, Sv2c, Tada2b, Tle1, Tmem132c, Tnik, Tra2a (PMID 27901495)
- Trappc10, Trf, Trim52, Trim65, Trmt10a, Trpv3, Tshz1, Ttc22, Ttn, Tubg2, Tvp23a, Tvp23b, Ubr1, Upk1b, Usp12, Vit, Vps35, Vps35l, Wasf1, Wdfy3, Wnt3, Atp23, Zbtb14, Zbtb38, Tut7, Zdhhc23, Zfp61, Zfp637, Zfp790, Zfp804a, Zfp956, Zhx3, Zim1, Zswim5 (PMID 27901495)

Benzo(a)pyrene results in decreased methylation of exon:
- Abca3, Acbd5, Aco1, Acsbg1, Actbl2, Acvr1, Adcy6, Agbl2, Agbl3, Agtpbp1, Ak7, Ampd1, Ankrd9, Anxa6, Ap3s1, Aqp2, Arhgap23, Arhgap28, Arhgef25, Arid4a, Asic4, Aspdh, Atp6v0a4, Atp7b, Axin1, B3gat1, B4galnt2, Bcl2l11, Bhlha15, Bnip1, Bsg, Btaf1, Capstert, C87436, Cacna1e, Cacna1i, Cad, Camk1d, Cant1, Capn8, Cars2, Ccdc185, Cd63, Cdh6, Cdh9, Cep131, Cep250, Cep95, Cfap20dc, Cfap45, Cherp, Clasp2, Clip2, Clp1, Clvs1, Cmip, Cmtr2, Cnnm3, Cnst, Col6a3, Coq5, Cplane1, Cpt2, Ctnnd2, Ctsh, Cxcr2, Cyp39a1, Cytip, Dbt, Dctn1, Depdc1b, Dhx34, Dixdc1, Dlc1, Dlg3, Dlg5, Dnah8, Dnajc21, Dock9, Dusp21, Dut, Dync2h1, Egfr, Eif4e, Enho, Eogt, Ep400, Epb42, Epx, Ercc4, Etnppl, Exo1, Exoc6, Fam110b, Fam234b, Ripor3, Fam98b, Fbxo10, Fer1l4, Fhod1, Fmnl2, Fmr1, Foxa3, Foxp1, Garem2, Gde1, Gipr, Gna11, Gnaz, Gorasp2, Grb10, Grb7, Grin3b, Grm4, Gsk3b, Gtf2i, Gtf2ird1, Hcn1, Hk2, Igf2r, Ikbke, Il18bp, Inha, Iqce, Jade1, Jam3, Kat8, Kcnj12, Kcnj4, Kcnn1, Kctd2, Kif26a, Kif2c, Kif3a, Klc1, Klhdc7a, Klhl12, Lef1, Lmcd1, Lpin3, Lrfn1, Lrp5, Lrrtm4, Ly75, Macf1, Mael, Map1s, Map3k1, Mcm2, Mcm7 (PMID 27901495)
- Meg3, Megf8, Mei1, Mex3b, Mir3968, Mir466d, Mir467e, Mon1a, Mov10, Mroh4, Mrps21, Mtus2, Mvp, Mycn, Myh10, Myo9b, Myrip, Nckap5l, Net1, Nipsnap2, Nos1, Notch2, Npdc1, Nr5a1, Nrf1, Nrm, Nrxn2, Nup42, Nxpe3, Obscn, Odad3, Ogfod3, Omp, Or2t26, Os9, Otud4, P3h2, Pard3, Parp1, Pcca, Pcdha11, Pcdha9, Per3, Phf19, Phlpp1, Piezo2, Pik3cd, Plg, Plxnb2, Pnma2, Pomk, Pou2f1, Ppp1r9a, Ppp2r2c, Ppp2r5b, Prss44, Psen1, Psmd12, Ptgfrn, Ptn, Ptpn3, Ptprs, Pwwp3a, Ralgapa2, Rasl11a, Rcl1, Rhobtb1, Rhot1, Riok3, Rnft2, Rps6ka1, Rps6ka4, Rtca, Rttn, Rusc2, Sall4, Scnn1g, Sema6b, Serbp1, Sesn3, Pnisr, Sgms2, Sgta, Sh2d3c, Slc15a3, Slc24a2, Slc25a19, Slc28a3, Slc29a1, Slc35f5, Slc7a9, Slc8a1, Slu7, Mtcl1, Sos2, Spred1, Spsb1, St6gal2, Syne2, Taf7l, Tafa4, Tec, Tecta, Tenm2, Tenm4, Tep1, Tex11, Tfe3, Tgfb2, Tgm6, Thsd4, Tmem132d, Tmem267, Tnn, Tpst2, Trappc12, Trappc3, Trim2, Trim80, Ttc33, Ttc7, Ube2d2b, Ulk4, Unkl, Uso1, Usp54, Usp7, Ust, Vrtn, Vwa8, Wdr20rt, Wwp1, Xirp2, Zbtb34, Zbtb47, Zbtb49, Zcchc17, Zdhhc16, Zfp467, Zfp563, Zfp64, Zfp653, Zfp667, Zfp672, Zfp768 (PMID 27901495)

Benzo(a)pyrene affects the expression of mRNA:
- Abcb1b, Adgre1, Aldoa, Antxr1, Arg1, Arpc5, Asah1, Atp6ap2, Bmp15, Brat1, C1s1, Calr, Cavin1, Cavin2, Ccn4, Cd52, Celf1, Chd4, Chi3l1, Cldn11, Col3a1, Col9a2, Coro1a, Csde1, Csrp1, Csta1, Ctsk, Cxcl2, Cyb5r3, Cyp7b1, Dars1, Drosha, Dynll2, Efr3a, Eif4g2, Enpp5, Fbln2, Foxn3, Fpr2, G3bp1, Golim4, Gpam, Hif1a, HLA-B, HLA-C, HLA-DQB1, HLA-DRA, HLA-E, Hnrnpa2b1, Hnrnpk, Hoxc9, Hsd11b1, Hsd3b1, Hsp90ab1, Hspd1, Hspg2, Ifi47, Insig1, Irf1, Ivns1abp, Khdrbs1, Lamc1, Lcmt1, Lcn2, Lhfpl6, Lmo4, Lox, Ltf, Maea, Mat2a, Meis2, Mlf2, Mlxipl, Mmd, Mmp9, Mnd1, Mycl, Nipsnap2, Nnmt, Nptx2, Nsdhl, Pabpc1, Paip1, Pglyrp1, Phlda3, Plau, Pmp22, Pnpla1, Ppfibp1, Ppp1cb, Prcp, Prpf8, Psen2, Ptgis, Pygb, Rab12, Rab7, Rapgef1, Rbbp7, Rbm47, Rgl1, Rnd3, Saa1, Sdcbp, Sec23a, Serpinb2, Sftpd, Slc11a1, Slco2a1, Smc1b, Spon2, Sppl2a, Sri, Srp54a, Srrm2, Srsf5, Stk3, Stra6, Tenm4, Tgfb1i1, Tgoln2, Tmem255a, Tmprss2, Tsc22d1, Ugt1a6a, Umps, Vapb, Wfdc2, Xdh, Yme1l1, Ythdf2, Zfp148 (PMID 22342234)
- Acta1, Ahrr, Cyp27a1, Ddx3y, Eif2s3y, Esm1, Fabp6, Gstk1, Igfbp3, Kdm5d, Oprd1, Or10g7, Rab30, Serpina1a, Serpina1b, Serpina1d, Tff1, Xist (PMID 20127859)
- Adam2, Bcl2l2, Crem, Mos, Pdrg1, Prm2, Rad50, Tdg, Zbed3 (PMID 22641617)
- Atp2b1, Cald1, Tax1bp1, Wrap73, Ywhah (PMID 19770486)
- Cyp1b1, Igf1, Tgfb2 (PMID 15037607)
- Ikzf1, Spib, Vav3 (PMID 21569818)
- Eprs1, Galnt7 (PMID 21715664)
- Cebpd (PMID 27195522)
- Ddit3 (PMID 29906497)
- Fndc5 (PMID 35567930)
- Grin2a (PMID 23684556)
- Penk (PMID 22610609)

Benzo(a)pyrene results in increased expression of protein:
- Cyp27a1, Cyp2a12, Cyp2a4, Cyp2a5, Cyp2b10, Cyp2b19, Cyp2b9, Cyp2c29, Cyp2c37, Cyp2c39, Cyp2c40, Cyp2c54, Cyp2c55, Cyp2c70, Cyp2d10, Cyp2d26, Cyp2d9, Cyp2e1, Cyp2f2, Cyp2j5, Cyp39a1, Cyp3a11, Cyp3a13, Cyp3a16, Cyp3a25, Cyp3a41a, Cyp4a10, Cyp4a14, Cyp4b1, Cyp4f14, Cyp4v3, Cyp51, Cyp7b1, Cyp8b1 (PMID 34472326)
- Atg5, Atg7, Pik3ca, Ulk1 (PMID 39454710)
- Il1b, Nos2, Rela, Tnf (PMID 22369883)
- Ca3, Prdx2, Uba52 (PMID 23892563)
- Dnmt1, Dnmt3a, Dnmt3b (PMID 34979192)
- Ahr, Pcna (PMID 20869020)
- Casp2, Casp3 (PMID 22342234)
- Cat, Gsr (PMID 30520250)
- Cdkn1a, Foxo3 (PMID 35038060)
- Ceacam1, Ptger2 (PMID 35920545)
- Cnr2, Ptgs2 (PMID 27329536)
- Cyb5a, Ephx1 (PMID 22759596)
- Eno2, Por (PMID 19449198)
- Grin2a, Sp4 (PMID 21987461)
- Il6, Xdh (PMID 32061149)
- Nfe2l2, Ptges2 (PMID 18321868)
- Psmb10, Psmb9 (PMID 23735875)
- Abcb6 (PMID 22761424)
- Acta2 (PMID 33429317)
- Arnt (PMID 33663268)
- Bax (PMID 27208085)
- Bcl2 (PMID 21964900)
- Ccnd1 (PMID 36193556)
- Cyp1a1 (PMID 15297030)
- Cyp1a2 (PMID 17997381)
- Cyp1b1 (PMID 17060372)
- Gpt (PMID 39111554)
- Hras (PMID 18656336)
- Hspa5 (PMID 17915553)
- Jun (PMID 20025956)
- Kit (PMID 37579952)
- Lamp2 (PMID 37390851)
- Nqo1 (PMID 18694800)
- Polb (PMID 23652152)
- Stim1 (PMID 27863410)
- Tardbp (PMID 28476168)
- Trex1 (PMID 20511593)
- Trp53 (PMID 19428948)
- Trp53bp1 (PMID 33393179)
- Vegfa (PMID 15969944)

Benzo(a)pyrene metabolite results in increased expression of mRNA:
- Adh7, Aen, Ahrr, Cyp1a1, Anxa8, Apobec1, Arl6ip5, Ass1, Bcl6, Bdnf, Btg2, Ccn2, Ccng1, Ccno, Cd14, Cd44, Cdkn1a, Celf5, Cenpb, Cgref1, Ckap2, Clec10a, Cpox, Cpt1c, Cxcl5, Cxcr6, Dcxr, Ddit4, Dio3, Dnajc9, Dok1, Dyrk3, Eda2r, Eef2, Ephx1, Evi2a, Fosl1, Frat2, Gchfr, Gdf15, Ggta1, Gjb5, Gprc5a, Gtse1, Has2, Hbegf, Ier3, Inhbb, Insig2, Itpa, Klf4, Malat1, Mdm2, Nfe2l2, Nqo1, Nusap1, Pals2, Pard6g, Pgd, Phlda1, Ppm1d, Psrc1, Ptgs2, Ptx3, Scmh1, Sesn2, Sgo2a, Slc43a3, Slc46a3, Slit2, Sulf2, Tbc1d2, Tiparp, Tmeff2, Tob2, Trp53inp1, Vldlr, Xdh (PMID 32553695)

Benzo(a)pyrene results in increased methylation of promoter:
- Abi3bp, Acaa1a, Akap7, Aldh7a1, Amacr, Angptl8, Arl2, Bcat2, Bsn, C1ra, C4bp, Capn13, Ccdc62, Ccr6, Cd200r1, Cd74, Cd83, Cdh6, Cdk18, Cog2, Cox19, Ctdsp2, Cthrc1, Cyp2w1, Denr, Elf2, Eri3, Esyt1, Mims2, Fcer1g, Gdf2, Gnb4, Ifng, Il1r1, Il20ra, Isoc2b, Jpt2, Lama1, Litaf, Mea1, Mir1953, Mir3094, Mir702, Mphosph6, Mprip, Ms4a10, Nlrc3, Ntf5, Osm, Parp9, Pcdhgb1, Pcdhgb2, Pnlip, Pou2af1, Prorsd1, Proser3, Psma7, Ptgr1, Rab2a, Rrp36, Rxfp3, Scd3, Slc15a2, Slc2a8, Tafa5, Thbs1, Tjap1, Ubr4, Usp43, Wdfy4, Wdr90, Wfikkn1, Ybey, Zfp712, Zim3, Znhit1 (PMID 27901495)
- Pdcd4 (PMID 28476633)

Benzo(a)pyrene results in increased methylation of 3' UTR:
- Abt1, Acbd3, Adat3, Adcy9, Adpgk, Aff1, Ascc2, Atp8a1, C1qtnf3, C1rl, Cfap52, Chmp5, Cntln, Col8a2, Cramp1, Denr, Dtwd2, Egr2, Emc1, Esrrg, Fam110a, Fmo3, Fyn, Garnl3, Gpr183, Hspb6, Ikzf3, Kif21b, Klhl2, Kmt2b, Lect2, Lrig2, Lrrc52, Meox2, Mettl16, Midn, Myd88, N4bp2l1, Nav3, Ntrk2, Osbpl9, Pias2, Plcl1, Ppp1r7, Prdx6, Prkd3, Prrc2b, Rabl3, Ric8b, Rtl3, Runx2, Sertad3, Slx4, Spopl, Trim65, Trmt10a, Tubg2, Tvp23a, Wnt3, Atp23, Zbtb38, Zfp61 (PMID 27901495)

Benzo(a)pyrene results in decreased methylation of promoter:
- Acp7, Adcy7, Ap4m1, Aqp2, Arhgap25, Capstert, Carmn, Cd63, Cenpa, Cst6, Dgkh, Dlg3, Dusp21, Efcab10, Elavl3, Fam78b, Foxp1, Gcnt3, Gipc1, Hivep1, Inava, Josd2, Lrg1, Slc60a2c, Mif4gd, Mir106b, Mir199a-1, Mir25, Mir3968, Mir466d, Mir5046, Mir694, Mir93, Mst1r, Nox3, Nr5a1, Obsl1, Omp, Or5h19, Pip5k1c, Pisd-ps2, Ppp1r18, Rgl3, Serpinb9, Slc26a10, Speer5-ps1, Svopl, Taf7l, Tdrd1, Tex11, Tex29, Tjp3, Tor2a, Trp73, Ube2d2b, Urgcp, Usp37, Wdr20rt, Wfdc2 (PMID 27901495)
- Bmp1, Cep43, Hoxb1 (PMID 28476633)

Benzo(a)pyrene affects the methylation of intron:
- Abcc4, Adgrg6, Agbl1, Apc, Arhgap28, Arsg, Asph, Atp8a2, Atrnl1, Auts2, Bbs9, Cacna1c, Cacna1e, Cdh13, Chd2, Clip2, Clvs1, Creb5, Crybg3, Cyfip1, Dgki, Dscam, Entrep2, Fhad1, Focad, Grip1, Hydin, Kcnip1, Kcnj6, Klhl29, Ltn1, Mast4, Meis1, Meox2, Mgmt, Mtmr6, Pacrg, Pard3, Pbx1, Pced1b, Pcnt, Polq, Prdm16, Prkg1, Rbms3, Rsph14, Runx2, Slc10a7, Slit3, Smyd3, Sorbs1, Sorl1, Syn3, Syt1, Tenm2, Thsd4, Tnik, Ttc27, Ttc7, Zfhx3, Zkscan7 (PMID 27901495)

Benzo(a)pyrene metabolite results in decreased expression of mRNA:
- Adamts1, Adamts9, Aoc3, Arhgap6, Atg10, Cand1, Cask, Cep112, Clstn3, Col4a6, Cpb1, Cubn, Cxcl1, Cxcl10, Dhcr7, Dido1, Dock9, Egfr, Enox2, Enpp2, Epb41l4b, Gphn, Qtman, Hp, Il17rd, Il1rn, Immp2l, Itpr1, Kmt2c, Lyrm4, Msra, Mylk, Ncald, Ncam1, Npr3, Otor, Pcdh18, Pcsk6, Pde1a, Pde4dip, Plxna2, Ppfibp2, Ppm1l, Ppp1r3c, Prkce, Prr15, Ptn, Ptpn13, Ptprg, Rad51b, Rnf213, Sfrp2, Slc16a2, Slc39a11, Sorbs2, Svep1, Tnc, Tnmd, Vps13b, Vti1a (PMID 32553695)

Benzo(a)pyrene results in decreased methylation of 3' UTR:
- Bcl2l11, Bnip1, Cacna1e, Camk1d, Cant1, Ccdc185, Cep250, Cnnm3, Cxcr2, Dixdc1, Dlc1, Dock8, Egfr, Enho, Ercc4, Hk2, Kcnj12, Kif3a, Klhdc7a, Lef1, Lmcd1, Lrrtm4, Map3k1, Mex3b, Mon1a, Mycn, Nckap5l, Nipsnap2, Npdc1, Nrf1, Ogfod3, Ppp2r2c, Prss44, Ptgfrn, Ralgapa2, Rasl11a, Riok3, Sema6b, Sgms2, Spsb1, Tmem267, Usp7, Ust, Zfp467, Zfp653, Zfp667 (PMID 27901495)

Benzo(a)pyrene results in decreased expression of protein:
- Acadm, Aldh2, Cenpa, Cps1, Grhpr, Ogg1 (PMID 29145655)
- Bmp2, Cxcl12, Cxcr4, Hoxa10, Sqstm1 (PMID 39454710)
- Foxo3, Myc, Sirt1, Sycp3, Tert (PMID 37579952)
- Casp3, Cycs, Pten, Trp53 (PMID 36193556)
- Bax, Cdkn1a (PMID 28681665)
- Bglap, Hmox1 (PMID 35777681)
- Esr1, Nr2e3 (PMID 26149760)
- Psme4, Sod1 (PMID 23892563)
- Ahr (PMID 23228475)
- Bcl2 (PMID 28032951)
- Bdnf (PMID 34979192)
- Cdk2 (PMID 35038060)
- Gdnf (PMID 37364758)
- Gja1 (PMID 19874837)
- Gsr (PMID 32061149)
- Met (PMID 20889680)
- Myog (PMID 35427736)
- Nfe2l2 (PMID 26546711)
- Pdpn (PMID 33429317)

Benzo(a)pyrene results in decreased methylation of 5' UTR:
- Adcy6, Aqp2, Capstert, C87436, Cd63, Clip2, Dctn1, Dhx34, Dusp21, Enho, Ripor3, Foxp1, Gnaz, Kcnj4, Lpin3, Lrfn1, Myrip, Nr5a1, Omp, Plxnb2, Pnma2, Pomk, Rhobtb1, Slc25a19, Taf7l, Tafa4, Tec, Tex11, Ube2d2b, Wdr20rt, Zbtb34 (PMID 27901495)
